MYO9B (myosin IXB)
Signalling relations curated in SPIKE. Organism: Homo sapiens.

- Member of: Myo (family)
- Interacts with: MOB4 (IP) [PMID 16169070]; LRRC41 (IP) [PMID 16169070]